Caption: Double-strand break (DSB) repair pathways. Different DNA synthesis steps are indicated by the DNA polymerase symbol. New DNA synthesis (broken lines) plays a role in all DSB repair pathways, including single-strand annealing (SSA), nonhomologous end joining (NHEJ), and its variants, microhomology-mediated end joining/alternative end-joining (MMEJ/alt-EJ) and homologous recombination (HR). Although HR is the only pathway that produces a double Holliday Junction (dHJ), it can also proceed by pathways that do not involve dHJ formation, such as synthesis-dependent strand annealing (SDSA) and break-induced replication (BIR). Abbreviation: D-loop, displacement loop.
Paper: Eukaryotic DNA Polymerases in Homologous Recombination. Mitch McVey, et al. Annu Rev Genet. ;50:393-421. PMC5295669, F1
Pathway figure: Double-strand break (DSB) repair pathways
